# pkd1
Organism: Homo sapiens
Source: Surfaceome, functional category of intercellular communication
Parent category: transporter

Members (5):
PKD1, PKD1L1, PKD1L2, PKD1L3, PKDREJ